Organism: Escherichia coli K-12 MG1655
EC: 3.1.21.-

Protein: Uncharacterized protein YhgA (yhgA, b3411, UniProt P31667)